# acetyl-CoA synthetase (AMP-forming) (Acetyl-coenzyme A synthetase, acs, UniProt P27550)

Organism: Escherichia coli K-12
Cofactors: Magnesium
EC: 6.2.1.1

## Function
Involved in acetate-CoA ligase activity. Enables the cell to use acetate during aerobic growth to generate energy via the TCA cycle, and biosynthetic compounds via the glyoxylate shunt. Acetylates CheY, the response regulator involved in flagellar movement and chemotaxis.

## Reactions catalysed
Propionic acid + Adenosine triphosphate + Coenzyme A => Propionyl-CoA + Adenosine monophosphate + Pyrophosphate
Acetic acid + Adenosine triphosphate + Coenzyme A => Pyrophosphate + Adenosine monophosphate + Acetyl-CoA